Reaction class: C1y-C1z:*-O2x:C1a+C1z+C5x-C1a+C1z+C5x; O1a-O2x:*-C1z:C1z-C1z
KEGG reaction class RC01600 (atom-type changes at the reaction centre, the different atoms and the matched atoms)

## Substrate-product pairs
- 3-Hydroxy-vitamin K / Vitamin K1 epoxide

## Reactions
- 3-Hydroxy-vitamin K + Oxidized dithiothreitol <=> Vitamin K1 epoxide + Dithiothreitol (R03512)
